BMPR-specific functions in limb development and molecular pathways elicited by IHH signaling
Distinct roles of type I bone morphogenetic protein receptors  in the formation and differentiation of cartilage. Hongyan Zou, et al. Genes Dev. 1997 Sep 1;11(17):2191-2203. PMC275391, Figure 7

BMPR-specific functions in limb development and molecular pathways elicited by IHH signaling. (Top) We propose that BMPR-IB specifically regulates the intracellular pathways that lead to cell death and formation of the initial cartilaginous skeleton in response to BMP, whereas BMPR-IA regulates the rate of chondrocyte differentiation. Schematic adapted from . (Bottom) Proposed molecular pathway downstream of IHH. See Discussion for description. Direct interaction is indicated by an arrowhead. Steps indicated by an arrow may be direct or indirect.

Candidate Homo sapiens genes, from OCR of the figure and alias matching: IHH, BMP4, GDF3, BMP8B, BMP15, BMP5, BMP1, BMP2, BMP3, BMP10, PTH, GDF5, BMP7, GDF1, BMP8A, GDF6, GDF2, BMP6, GDF7
